T-LGL Survival Network 2011 (SBML model, repository sybila/biodivine-boolean-models) (part 2 of 3)

Publication: PMID 22102804

The blood cancer T cell large granular lymphocyte (T-LGL) leukemia is a chronic disease characterized by a clonal proliferation of cytotoxic T cells. As no curative therapy is yet known for this disease, identification of potential therapeutic targets is of immense importance. In this paper, we perform a comprehensive dynamical and structural analysis of a network model of this disease. By employing a network reduction technique, we identify the stationary states (fixed points) of the system, representing normal and diseased (T-LGL) behavior, and analyze their precursor states (basins of attraction) using an asynchronous Boolean dynamic framework. This analysis identifies the T-LGL states of 54 components of the network, out of which 36 (67%) are corroborated by previous experimental evidence and the rest are novel predictions. We further test and validate one of these newly identified states experimentally. Specifically, we verify the prediction that the node SMAD is over-active in leukemic T-LGL by demonstrating the predominant phosphorylation of the SMAD family members Smad2 and Smad3. Our systematic perturbation analysis using dynamical and structural methods leads to the identification of 19 potential therapeutic targets, 68% of which are corroborated by experimental evidence. The novel therapeutic targets provide valuable guidance for wet-bench experiments. In addition, we successfully identify two new candidates for engineering long-lived T cells necessary for the delivery of virus and cancer vaccines. Overall, this study provides a bird's-eye-view of the avenues available for identification of therapeutic targets for similar diseases through perturbation of the underlying signal transduction network.

- BclxL [cytosol]: symbol S_40; initial 0; levels 0-1. Bcl-2-like protein 1 (BCL2L1) UniProt Accession ID: Q07817 B-cell CLL/lymphoma2 (BCL2) UniProt Accession ID: P10415
- TPL2 [cytosol]: symbol S_41; initial 0; levels 0-1. Mitogen-activated protein kinase kinase kinase 8 [Homo sapiens (human)] UniProt Accession ID: P41279
- PI3K [cytosol]: symbol S_42; initial 0; levels 0-1. PIK3CA = phosphoinositide-3-kinase, catalytic, alpha polypeptide UniProt ID: P42336
- MCL1 [cytosol]: symbol S_43; initial 0; levels 0-1. myeloid cell leukemia sequence 1 (BCL2-related) UniProt AccessionID: Q07820 For more info:
- IL2RA [cytosol]: symbol S_44; initial 0; levels 0-1. Formation of the interleukin 2 high affinity receptor complex with the interleukin 2 receptor: alpha, beta, gamma
- P2 [cytosol]: symbol S_45; initial 0; levels 0-1. T cell activation signal stimulation
- SMAD [cytosol]: symbol S_46; initial 0; levels 0-1. small mothers against decapentaplegic 2 UniProt AccessionID: Q15796
- SPHK1 [cytosol]: symbol S_47; initial 0; levels 0-1. sphingosine kinase 1 UniProt AccessionID: Q9NYA1 Fore more info: http://www.ncbi.nlm.nih.gov/mesh/67022648
- Apoptosis [cytosol]: symbol S_48; initial 0; levels 0-1. Cell death
- TRADD [cytosol]: symbol S_49; initial 0; levels 0-1. TNFRSF1A-associated via death domain [Homo sapiens (human)]
- TNF [cytosol]: symbol S_50; initial 0; levels 0-1. tumor necrosis factor (TNF superfamily, member 2) UniProt Accession ID: P01375
- A20 [cytosol]: symbol S_51; initial 0; levels 0-1. Tumor necrosis factor, alpha-induced protein 3 UniProt Accession ID: P21580
- FLIP [cytosol]: symbol S_52; initial 0; levels 0-1. FLICE inhibitory protein/ CASP8 and FADD-like apoptosis regulator For more info:
- NFAT [cytosol]: symbol S_54; initial 0; levels 0-1. nuclear factor of activated T-cells, cytoplasmic, calcineurin-dependent (NFAT homolog)
- IFNG [cytosol]: symbol S_55; initial 0; levels 0-1. Interferon, gamma [Homo sapiens(human)] UniProt Accession ID: P01579 Gene
- sFas [cytosol]: symbol S_56; initial 0; levels 0-1. Fas (TNF receptor superfamily, member 6)
- IL2RAT [cytosol]: symbol S_57; initial 0; levels 0-1. transcript of interleukin 2 recoptor, alpha
- RAS [cytosol]: symbol S_58; initial 0; levels 0-1. Raspberry Ras-like protein 2 (RAS) UniProt ID: P04388 Gene Name: ras
- S1P [cytosol]: symbol S_59; initial 0; levels 0-1. Sphingosine-1-phosphate PubChem ID: 5283560
- CREB [cytosol]: symbol S_60; initial 0; levels 0-1. cAMP responsive element binding protein 1 Cyclic AMP-responsive element-binding protein 1 UniProt ID: P16220 Gene Name: CREB1

Logical rules
- ERK [cytosol]: level 1 if S_24 = 1 and S_42 = 1 and not (S_48 = 1); otherwise 0
   inputs: PI3K [cytosol] (activates), Apoptosis [cytosol] (inhibits), MEK [cytosol] (activates)
   MEK in conjunction with PI3K positively regulates Erk [1, 2, 3, 4].Apoptosis negatively regulates Erk.
- FasT [cytosol]: level 1 if S_17 = 1 and not (S_48 = 1); otherwise 0
   inputs: NFKB [cytosol] (activates), Apoptosis [cytosol] (inhibits)
   NFKB positively regulates FasT [1, 2, 3]. Apoptosis negatively regulates FasT.
- STAT3 [cytosol]: level 1 if S_22 = 1 and not (S_48 = 1); otherwise 0
   inputs: Apoptosis [cytosol] (inhibits), JAK [cytosol] (activates)
   JAK positively regulates STAT3 [1, 2, 3, 4].Apoptosis negatively regulates STAT3.
- IL2 [cytosol]: level 1 if S_54 = 1 and not (S_27 = 1 or S_48 = 1) or S_3 = 1 and not (S_27 = 1 or S_48 = 1) or S_17 = 1 and not (S_27 = 1 or S_48 = 1); otherwise 0
   inputs: NFAT [cytosol] (activates), TBET [cytosol] (inhibits), NFKB [cytosol] (activates), Apoptosis [cytosol] (inhibits), STAT3 [cytosol] (activates)
   STAT3 positively regulates IL2 [1, 6]. NFAT positively regulates IL2 [1, 3, 6]. NFKB positively regulates IL2 [1, 3, 4, 5, 6]. TBET and Apoptosis negatively regulates IL2 [1, 2, 6].
- Caspase [cytosol]: level 1 if S_26 = 1 and not (S_48 = 1) or S_39 = 1 and S_7 = 1 and not (S_48 = 1 or S_21 = 1) or S_49 = 1 and S_7 = 1 and not (S_48 = 1 or S_21 = 1); otherwise 0
   inputs: DISC [cytosol] (activates), BID [cytosol] (activates), IAP [cytosol] (inhibits), Apoptosis [cytosol] (inhibits), TRADD [cytosol] (activates), GZMB [cytosol] (activates)
   BID in conjunction with either TRADD or GZMB positively regulates Caspase [1, 2, 6, 7, 8, 9, 10]. DISC positively regulates Caspase [1, 2, 10]. IAP negatively regulates Caspase [1, 3, 4, 5, 10]. Apoptosis negatively regulates Caspase.
- PLCG1 [cytosol]: level 1 if S_35 = 1 and not (S_48 = 1) or S_25 = 1 and not (S_48 = 1); otherwise 0
   inputs: PDGFR [cytosol] (activates), Apoptosis [cytosol] (inhibits), GRB2 [cytosol] (activates)
   GRB2 positively regulates PLCG1 [1,3]. PDGFR positively regulates PLCG1 [1, 2, 3].Apoptosis negatively regulates PLCG1.
- BID [cytosol]: level 1 if S_39 = 1 and not (S_40 = 1 or S_48 = 1 or S_43 = 1) or S_5 = 1 and not (S_40 = 1 or S_48 = 1 or S_43 = 1); otherwise 0
   inputs: BclxL [cytosol] (inhibits), MCL1 [cytosol] (inhibits), Apoptosis [cytosol] (inhibits), Caspase [cytosol] (activates), GZMB [cytosol] (activates)
   Caspase positively regulates BID [1, 3, 4, 8]. GZMB positively regulates BID [1, 2, 5, 6, 8]. Bclxl negatively regulates BID [1, 8]. MCL1 negatively regulates BID [1, 7, 8]. Apoptosis negatively regulates BID.
- FYN [cytosol]: level 1 if S_31 = 1 and not (S_48 = 1) or S_16 = 1 and not (S_48 = 1); otherwise 0
   inputs: IL2RB [cytosol] (activates), Apoptosis [cytosol] (inhibits), TCR [cytosol] (activates)
   TCR positively regulates FYN [1, 2, 4]. IL2RB positively regulates FYN [1, 3, 4].Apoptosis negatively regulates FYN.
- FasL [cytosol]: level 1 if S_54 = 1 and not (S_48 = 1) or S_1 = 1 and not (S_48 = 1) or S_17 = 1 and not (S_48 = 1) or S_3 = 1 and not (S_48 = 1); otherwise 0
   inputs: NFAT [cytosol] (activates), ERK [cytosol] (activates), NFKB [cytosol] (activates), Apoptosis [cytosol] (inhibits), STAT3 [cytosol] (activates)
   ERK positively regulates FASL [1, 4]. STAT3 positively regulates FASL [1, 4]. NFKB positively regulates FASL [1, 2, 4]. NFAT positively regulates FASL [1, 3, 4]. Apoptosis negatively regulates FASL.
- Fas [cytosol]: level 1 if S_2 = 1 and S_9 = 1 and not (S_56 = 1 or S_48 = 1); otherwise 0
   inputs: FasT [cytosol] (activates), Apoptosis [cytosol] (inhibits), sFas [cytosol] (inhibits), FasL [cytosol] (activates)
   FasT in conjunction with FasL positively regulates FAS [1, 2, 4]. sFAS negatively regulates Fas [1, 3, 4]. Apoptosis negatively regulates Fas.
- GPCR [cytosol]: level 1 if S_59 = 1 and not (S_48 = 1); otherwise 0
   inputs: S1P [cytosol] (activates), Apoptosis [cytosol] (inhibits)
   S1P positively regulates GPCR [1, 2, 3, 4, 5]. Apoptosis negatively regulates GPCR.
- RANTES [cytosol]: level 1 if S_17 = 1 and not (S_48 = 1); otherwise 0
   inputs: NFKB [cytosol] (activates), Apoptosis [cytosol] (inhibits)
   NFKB positively regulates RANTES [1, 2, 3, 4].Apoptosis negatively regulates RANTES.
- P27 [cytosol]: level 1 if S_3 = 1 and not (S_48 = 1); otherwise 0
   inputs: Apoptosis [cytosol] (inhibits), STAT3 [cytosol] (activates)
   STAT3 positively regulates p27 [1, 2, 3].Apoptosis negatively regulates p27.
- Proliferation [cytosol]: level 1 if S_3 = 1 and not (S_13 = 1 or S_48 = 1); otherwise 0
   inputs: P27 [cytosol] (inhibits), Apoptosis [cytosol] (inhibits), STAT3 [cytosol] (activates)
   STAT3 positively regulates Proliferation [1, 3].P27 negatively regulates Proliferation [1, 2, 3]. Apoptosis negatively regulates Proliferation.
- IL2RB [cytosol]: level 1 if S_29 = 1 and (S_4 = 1 or S_28 = 1) and not (S_48 = 1); otherwise 0
   inputs: IL2 [cytosol] (activates), IL2RBT [cytosol] (activates), IL15 [extracellular] (activates), Apoptosis [cytosol] (inhibits)
   Il2RBT in conjunction with either IL15 or IL2 positively regulates IL2RB [1, 2, 3, 4, 5].Apoptosis negatively regulates IL2RB.
- NFKB [cytosol]: level 1 if S_42 = 1 and not (S_48 = 1) or S_41 = 1 and not (S_48 = 1) or S_52 = 1 and S_21 = 1 and S_49 = 1 and not (S_48 = 1); otherwise 0
   inputs: TPL2 [cytosol] (activates), IAP [cytosol] (activates), PI3K [cytosol] (activates), Apoptosis [cytosol] (inhibits), FLIP [cytosol] (activates), TRADD [cytosol] (activates)
   PI3K positively regulates NFKB [1, 3]. TPL2 positively regulates NFKB [1, 3]. FLIP in conjunction with TRADD and IAP positively regulates NFKB [1, 2, 3].Apoptosis negatively regulates NFKB.
- CTLA4 [cytosol]: level 1 if S_31 = 1 and not (S_48 = 1); otherwise 0
   inputs: Apoptosis [cytosol] (inhibits), TCR [cytosol] (activates)
   TCR positively regulates CTLA4. Apoptosis negatively regulates CTLA4 and is dominant to TCR. [1, 2, 3].
- ZAP70 [cytosol]: level 1 if S_30 = 1 and not (S_48 = 1 or S_8 = 1); otherwise 0
   inputs: LCK [cytosol] (activates), Apoptosis [cytosol] (inhibits), FYN [cytosol] (inhibits)
   LCK positively regulates ZAP70 [1, 2, 3, 4]. FYN negatively regulates ZAP70 [1, 4]. Apoptosis negatively regulates ZAP70.
- Ceramide [cytosol]: level 1 if S_10 = 1 and not (S_48 = 1 or S_59 = 1); otherwise 0
   inputs: S1P [cytosol] (inhibits), Apoptosis [cytosol] (inhibits), Fas [cytosol] (activates)
   Fas positively regulates Ceramide [1, 3]. S1P negatively regulates Ceramide [1, 2, 3].Apoptosis negatively regulates Ceramide [1].
- IAP [cytosol]: level 1 if S_17 = 1 and not (S_7 = 1 or S_48 = 1); otherwise 0
   inputs: BID [cytosol] (inhibits), NFKB [cytosol] (activates), Apoptosis [cytosol] (inhibits)
   NFKB activates the transcription of IAP [1, 2, 3, 4]. BID negatively regulates IAP [1, 4]. Apoptosis negatively regulates IAP.